Organism: Arabidopsis thaliana
Source: AraCyc 15.0

Reactions in order:
1. L-lysine + 2-oxoglutarate + NADPH + H+ => H2O + NADP+ + L-saccharopine (EC 1.5.1.8)
   enzyme: lysine-ketoglutarate reductase, encoded by AT4G33150.1; evidence: experimental, PMID 10998364
2. H2O + NAD+ + L-saccharopine => L-glutamate + (S)-2-amino-6-oxohexanoate + NADH + H+ (EC 1.5.1.9)
   enzyme: saccharopine dehydrogenase, encoded by AT4G33150.1; evidence: experimental, PMID 11080311, 12393892
3. H2O + (S)-2-amino-6-oxohexanoate + NAD+ => 2 H+ + L-2-aminoadipate + NADH (EC 1.2.1.31)
   no enzyme is linked to this step in the database
4. 2-oxoglutarate + L-2-aminoadipate => L-glutamate + 2-oxoadipate (EC 2.6.1.39)
   no enzyme is linked to this step in the database
5. 2-oxoadipate + NAD+ + coenzyme A => CO2 + NADH + glutaryl-CoA (EC 1.2.1)
   no enzyme is linked to this step in the database
6. glutaryl-CoA + an oxidized electron-transfer flavoprotein + H+ <=> (E)-glutaconyl-CoA + a reduced electron-transfer flavoprotein
   no enzyme is linked to this step in the database
7. H+ + (E)-glutaconyl-CoA <=> CO2 + crotonyl-CoA (EC 4.1.1.70)
   no enzyme is linked to this step in the database
8. H2O + crotonyl-CoA <=> (3R)-3-hydroxybutanoyl-CoA (EC 4.2.1.55)
   enzyme: enoyl-CoA hydratase, encoded by AT3G06860.1; evidence: experimental, PMID 10521521
9. (3R)-3-hydroxybutanoyl-CoA + NAD+ => acetoacetyl-CoA + NADH + H+ (EC 1.1.1.36)
   enzyme: 3-hydroxyacyl-CoA dehydrogenase, encoded by AT3G06860.1; evidence: experimental, PMID 16507084
10. acetoacetyl-CoA + coenzyme A <=> 2 acetyl-CoA (EC 2.3.1.9)
   enzyme: acetoacetyl-CoA thiolase, encoded by AACT2 (AT5G48230.2); Km acetyl-CoA 1300 µM; evidence: computational, experimental, PMID 22332816
   enzyme: acetoacetyl-CoA thiolase, encoded by AACT1 (AT5G47720.2); Km acetyl-CoA 2900 µM; evidence: computational, experimental, PMID 22332816

Genes (7): AT4G33150, MFP2, ACAT2, AACT1, SCP2, AT5G60335, ECH2

The pathway described above is: lysine degradation II

Identifier: LYSINE-DEG2-PWY
Synonyms: lysine degradation I
Pathway class: L-lysine Degradation
Evidence: experimental
References: PMID 14576281

Summary:
The existence of this pathway in Arabidopsis is supported by literature evidence[PMID 14576281]. The enzymes of the pathway have yet to be curated.
